# Bacillus anthracis pathogenicity signature, anthrax toxin
KEGG module M00859
Class: Signature modules > Gene set > Pathogenicity

[Required orthologs, block by block]
Step 1: protective antigen (pagA, K11030)
Step 2: anthrax lethal toxin endopeptidase (lef, K08645)
Step 3: anthrax edema toxin adenylate cyclase (cyaA, K11029)

[Logical definition]
K11030 K08645 K11029

[Organisms with the complete set]
- 12 genomes: Bacteria 12
- Including Bacillus anthracis Ames Ancestor, Bacillus anthracis CDC 684, Bacillus anthracis A0248, Bacillus anthracis H9401, Bacillus anthracis A16, Bacillus anthracis A16R

[References]
- Kolsto AB et al. What sets Bacillus anthracis apart from other Bacillus species? Annu Rev Microbiol 63:451-76 (2009) doi:10.1146/annurev.micro.091208.073255
- Fouet A. AtxA, a Bacillus anthracis global virulence regulator. Res Microbiol 161:735-42 (2010) doi:10.1016/j.resmic.2010.09.006
